L-arginine biosynthesis in Ehrlichia ruminantium (strain Welgevonden)

Class: Amino-acid biosynthesis

Sub-pathway: L-arginine from L-ornithine and carbamoyl phosphate
Step 2 of 3: Argininosuccinate synthase, gene argG (Erum3770), UniProt Q5HBF2, EC 6.3.4.5
  L-citrulline + L-aspartate + ATP = 2-(N(omega)-L-arginino)succinate + AMP + diphosphate + H(+) [RHEA:10932]
  Location: Cytoplasm
  Evidence for the pathway: by sequence model
Step 3 of 3: Argininosuccinate lyase, gene argH (Erum1830), UniProt Q5HBZ4, EC 4.3.2.1
  2-(N(omega)-L-arginino)succinate = fumarate + L-arginine [RHEA:24020]
  Location: Cytoplasm
  Evidence for the pathway: by sequence model

Sub-pathway: N(2)-acetyl-L-ornithine from L-glutamate
Step 2 of 4: Acetylglutamate kinase, gene argB (Erum4480), UniProt Q5HB82, EC 2.7.2.8
  N-acetyl-L-glutamate + ATP = N-acetyl-L-glutamyl 5-phosphate + ADP [RHEA:14629]
  Location: Cytoplasm
  Evidence for the pathway: by sequence model
Step 3 of 4: N-acetyl-gamma-glutamyl-phosphate reductase, gene argC (Erum7830), UniProt Q5HA98, EC 1.2.1.38
  N-acetyl-L-glutamate 5-semialdehyde + phosphate + NADP(+) = N-acetyl-L-glutamyl 5-phosphate + NADPH + H(+) [RHEA:21588]
  Location: Cytoplasm
  Function: Catalyzes the NADPH-dependent reduction of N-acetyl-5-glutamyl phosphate to yield N-acetyl-L-glutamate 5-semialdehyde.
  Evidence for the pathway: by sequence model
